SHF: pathway-derived functional interactions
Reactome functional interaction network. Organism: Homo sapiens.

SHF is acted on by [expression control] EP300.
SHF is functionally linked, without direction, to [same complex, shared input] PDGFRA.